EC 3.1.6.2: steryl-sulfatase (BRENDA) (part 2 of 5)
Reaction: 3beta-hydroxyandrost-5-en-17-one 3-sulfate + H2O = 3beta-hydroxyandrost-5-en-17-one + sulfate

Rhodes, M.E.; Li, P.K.; Burke, A.M.; Johnson, D.A. Enhanced plasma DHEAS, brain acetylcholine and memory mediated by steroid sulfatase inhibition (1997), Brain Res., 773, 28-32.
Organisms: Rattus norvegicus
Natural substrates and products: steroid sulfates + H2O -> steroid + sulfate (also acts on some related steryl sulfates, phenol sulfates, steroid arylsulfates and steroid alkyl sulfates catalyzed at the same site)
Substrates and products: dehydroepiandrosterone 3-sulfate + H2O -> dehydroepiandrosterone + sulfate; estrone sulfate + H2O -> estrone + sulfate
Inhibitors (-): (p-O-sulfamoyl)-N-tetradecanoyl tyramine (DU-14, in vivo, increase in hippocampal acetylcholine)
Source tissue: brain; liver

Purohit, A.; Potter, B.V.; Parker, M.G.; Reed, M.J. Steroid sulphatase: expression, isolation and inhibition for active-site identification studies (1998), Chem. Biol. Interact., 109, 183-193.
Organisms: Helix pomatia, Homo sapiens
Natural substrates and products: steroid sulfates + H2O -> steroid + sulfate (also acts on some related steryl sulfates, phenol sulfates, steroid arylsulfates and steroid alkyl sulfates catalyzed at the same site) [Homo sapiens, Helix pomatia]
Substrates and products: dehydroepiandrosterone 3-sulfate + H2O -> dehydroepiandrosterone + sulfate [Homo sapiens, Helix pomatia]; estrone sulfate + H2O -> estrone + sulfate [Homo sapiens, Helix pomatia]
Inhibitors (-): estrone-3-O-sulfamate (active site-directed inhibitor; EMATE, most potent, irreversible) [Helix pomatia, Homo sapiens]; Rose bengal (histidine modification) [Helix pomatia]
Source tissue: placenta [Homo sapiens]
Post-translational modification: glycoprotein [Homo sapiens]; glycoprotein (is glycosylated, binds to concanavalin A) [Helix pomatia]
Cloning: expression in Escherichia coli and CHO cells [Homo sapiens]
Purification: of the recombinant protein [Homo sapiens]; partial, the soluble enzyme [Helix pomatia]

Woo, L.W.; Howarth, N.M.; Purohit, A.; Hejaz, H.A.; Reed, M.J.; Potter, B.V. Steroidal and nonsteroidal sulfamates as potent inhibitors of steroid sulfatase (1998), J. Med. Chem., 41, 1068-1083.
Organisms: Homo sapiens
Natural substrates and products: steroid sulfates + H2O -> steroid + sulfate (also acts on some related steryl sulfates, phenol sulfates, steroid arylsulfates and steroid alkyl sulfates catalyzed at the same site)
Inhibitors (-): 1-indanone 4-O-sulfamate; 1-indanone 5-O-sulfamate; 1-indanone 6-O-sulfamate; 1-tetralone 6-O-sulfamate; 1-tetralone 7-O-sulfamate; 2H1-benzpyran 7-O-disulfamate; 3,4,8-trimethylcoumarin 7-O-sulfamate; 3,4-dihydro-4-methylcoumarin 7-O-sulfamate; 3,4-dihydrocoumarin 7-O-sulfamate; 3,4-dimethylcoumarin 7-O-sulfate (12-fold more potent than COUMATE); 4-(trifluoromethyl)coumarin 7-O-sulfamate; 4-methylcoumarin 6,7-O,O-disulfamate; 4-methylcoumarin 7-O-sulfamate (COUMATE, also in vivo); 5,6,7,8-tetrahydronaphthalene 2-O-(N,N-dimethyl)sulfamate; 5,6,7,8-tetrahydronaphthalene 2-O-(N-methyl)sulfamate; 5,6,7,8-tetrahydronaphthalene 2-O-sulfamate; 6-methoxycoumarin 7-O-sulfamate; 7,8-dihydronaphthalene 2-O-sulfamate; 7-hydroxy-4-methylcoumarin 6-O-sulfamate; coumarin 7-O-sulfamate; estrone-3-O-sulfamate (active site-directed inhibitor; also in vivo; EMATE, most potent, irreversible)
Localisation: microsome
Source tissue: MCF-7 cell (MCF-7 cells); placenta

Slavakis, A.P.; Oakey, R.E. Aromatase activity of steroid sulphatase-deficient placentae (1983), J. Steroid Biochem., 19, 1599-1603.
Organisms: Homo sapiens
Natural substrates and products: steroid sulfates + H2O -> steroid + sulfate (also acts on some related steryl sulfates, phenol sulfates, steroid arylsulfates and steroid alkyl sulfates catalyzed at the same site)
Application: medicine (steryl-sulfatase deficient placenta has lower aromatase activity)

Nagamine, C.M.; Michot, J.L.; Roberts, C.; Guenet, J.L.; Bishop, C.E. Linkage of the murine steroid sulfatase locus, Sts, to sex reversed, Sxr: a genetic and molecular analysis (1987), Nucleic Acids Res., 15, 9227-9238.
Organisms: Mus musculus
Natural substrates and products: steroid sulfates + H2O -> steroid + sulfate (also acts on some related steryl sulfates, phenol sulfates, steroid arylsulfates and steroid alkyl sulfates catalyzed at the same site)
Substrates and products: dehydroepiandrosterone 3-sulfate + H2O -> dehydroepiandrosterone + sulfate
Source tissue: liver; spleen
Molecular weight: 60000 Da (linkage of the murine STS locus to the pseudoautosomal region in the X and Y chromosome)
Purification: partial

Van der Loos, C.M.; van Breda, A.J.; van den Berg, F.M.; Jobsis, A.C. The nature of placental steroid sulphatase deficiency in man (1983), J. Steroid Biochem., 19, 1743-1746.
Organisms: Homo sapiens
Natural substrates and products: steroid sulfates + H2O -> steroid + sulfate (also acts on some related steryl sulfates, phenol sulfates, steroid arylsulfates and steroid alkyl sulfates catalyzed at the same site)
Substrates and products: dehydroepiandrosterone 3-sulfate + H2O -> dehydroepiandrosterone + sulfate
Localisation: microsome
Source tissue: placenta
Application: medicine (deficiency in X-linked placental insufficiency and X-linked ichthyosis)

Nakamura, Y.; Miki, Y.; Suzuki, T.; Nakata, T.; Darnel, A.D.; Moriya, T.; Tazawa, C.; Saito, H.; Ishibashi, T.; Takahashi, S.; Yamada, S.; Sasano, H. Steroid sulfatase and estrogen sulfotransferase in the atherosclerotic human aorta (2003), Am. J. Pathol., 163, 1329-1339.
Organisms: Homo sapiens
Natural substrates and products: estrone sulfate + H2O -> estrone + sulfate (STS plays an important role in the in situ estrogen actions of estrogen-dependent human tissues and various sex steroid-dependent tumors, STS may be associated with the degree of atherosclerotic changes in the female aorta, transformation of the biologically inactive form of plasma estrogen in its active form)
Substrates and products: estrone sulfate + H2O -> estrone + sulfate
Inhibitors (-): interleukin-1beta (marked inhibition of mRNA expression and STS activity)
Specific activity: STS activities in male or female aortas with different degrees of atherosclerotic changes
Source tissue: aorta (abdominal, STS expression levels are higher in the vascular smooth muscle cells obtained from female aortas with mild atherosclerotic changes than in those with severe atherosclerotic changes in male aortas regardless of atherosclerotic changes); not in endothelial cells or inflammatory cells including macrophages; T/G HA-VSMC cell (human female vascular smooth muscle cell line); vascular smooth muscle (STS expression levels are higher in the vascular smooth muscle cells obtained from female aortas with mild atherosclerotic changes than in those with severe atherosclerotic changes in male aortas regardless of atherosclerotic changes)
Temperature optimum: 37 °C (assay at)
Names used: STS

Miki, Y.; Nakata, T.; Suzuki, T.; Darnel, A.D.; Moriya, T.; Kaneko, C.; Hidaka, K.; Shiotsu, Y.; Kusaka, H.; Sasano, H. Systemic distribution of steroid sulfatase and estrogen sulfotransferase in human adult and fetal tissues (2002), J. Clin. Endocrinol. Metab., 87, 5760-5768.
Organisms: Homo sapiens
Natural substrates and products: estrone sulfate + H2O -> estrone + sulfate (STS converts the major circulating plasma estrogen estrone sulfate into the biologically active estrogene estrone, STS plays an important role in the in situ estrogen actions of various sex steroid-dependent tumors, peripheral STS plays a very important role in peripheral estrogen metabolism and actions in the human fetus)
Substrates and products: estrone sulfate + H2O -> estrone + sulfate
Source tissue: adrenal gland (adult, relatively high STS activity); aorta (adult); liver (adult, relatively high STS activity); lung (adult); distribution of STS mRNA in human adult and fetal tissues; placenta (adult, highest STS activity); testis (adult); thyroid gland (adult); uterus (1-3.7% of the mRNA levels of placenta, adult)
Temperature optimum: 37 °C (assay at)
Names used: estrone sulfatase; STS

Sugawara, T.; Fujimoto, S. The potential function of steroid sulphatase activity in steroid production and steroidogenic acute regulatory protein expression (2004), Biochem. J., 380, 153-160.
Organisms: Homo sapiens
Natural substrates and products: STS stimulates steroid production and increases steroidogenic acute regulatory protein expression
Substrates and products: 7-dehydroepiandrosterone sulfate + H2O -> 7-dehydroepiandrosterone + sulfate; cholesterol sulfate + H2O -> cholesterol + sulfate; desulfates a number of 3beta-hydroxysteroid sulfates
pH optimum: 8 (assay at)
Temperature optimum: 37 °C (assay at)
Cloning: expression in monkey kidney COS-1 cells
Names used: steroid sulphatase; STS

Bonser, J.; Walker, J.; Purohit, A.; Reed, M.J.; Potter, B.V.L.; Willis, D.S.; Franks, S.; Mason, H.D. Human granulosa cells are a site of sulphatase activity and are able to utilize dehydroepiandrosterone sulphate as a precursor for oestradiol production (2000), J. Endocrinol., 167, 465-471.
Organisms: Homo sapiens
Natural substrates and products: dehydroepiandrosterone sulfate + H2O -> dehydroepiandrosterone + sulfate (oestrogen biosynthesis)
Substrates and products: dehydroepiandrosterone sulfate + H2O -> dehydroepiandrosterone + sulfate
Activators (+): Insulin (human recombinant insulin, 30% activation at 10 ng/ml)
Inhibitors (-): estrone-3-O-sulfamate (potent inhibitor, dose-dependent, maximum inhibition between 100 and 1000 nM); human pituitary luteinizing hormone (human pituitary LH, reduces activity to 85% of baseline at 5 ng/ml, dose-dependent)
Source tissue: granulosa cell (luteinized, follicle); ovarian follicle (luteinized granulosa cells)
Application: medicine (blocking of dehydroepiandrosterone sulfate sulfatase activity could be prove to be clinically important in oestrogen-dependent tumors in pre-menopausal women)
Names used: steroid sulphatase

Hoffmann, R.; Rot, A.; Niiyama, S.; Billich, A. Steroid sulfatase in the human hair follicle concentrates in the dermal papilla (2001), J. Invest. Dermatol., 117, 1342-1348.
Organisms: Homo sapiens
Natural substrates and products: dehydroepiandrosterone sulfate + H2O -> dehydroepiandrosterone + sulfate (androgen metabolism, dehydroepiandrosterone sulfate may play a part in the pathogenesis of androgenic alopecia)
Substrates and products: dehydroepiandrosterone sulfate + H2O -> dehydroepiandrosterone + sulfate
Inhibitors (-): estrone-3-O-sulfamate (specific inhibitor, concentration-dependent, complete inhibition at 0.1 mM, 100 nM and 10 nM, 89% inhibition at 1 nM)
KM: 0.0017 mM for dehydroepiandrosterone sulfate
Specific activity: higher specific activity in the dermal papilla by a factor of 6-8 than in the connective tissue sheaths or root sheaths
Localisation: microsome
Source tissue: hair follicle (scalp biopsies, beard and occipital hair follicles ex vivo, predominantly expressed in the dermal papilla)
Temperature optimum: 37 °C (assay at)
Application: pharmacology (steroid sulfatase inhibitors could be novel drugs to treat androgen-dependent disorders of the hair follicle such as androgenetic alopecia or hirsutism)

Steckelbroeck, S.; Nassen, A.; Ugele, B.; Ludwig, M.; Watzka, M.; Reissinger, A.; Clusmann, H.; Lütjohann, D.; Siekmann, L.; Klingmüller, D.; Hans, V.H. Steroid sulfatase (STS) expression in the human temporal lobe: enzyme activity, mRNA expression and immunohistochemistry study (2004), J. Neurochem., 89, 403-417.
Organisms: Homo sapiens
Natural substrates and products: STS may play an important role within the CNS
Substrates and products: dehydroepiandrosterone sulfate + H2O -> dehydroepiandrosterone + sulfate
KM: 0.0043 mM for dehydroepiandrosterone sulfate (pH 7.5, 37°C, subcortical white matter, female); 0.0044 mM for dehydroepiandrosterone sulfate (pH 7.5, 37°C, cerebral neocortex, male); 0.0059 mM for dehydroepiandrosterone sulfate (pH 7.5, 37°C, cerebral neocortex, female); 0.0074 mM for dehydroepiandrosterone sulfate (pH 7.5, 37°C, subcortical white matter, male)
Specific activity: no sex- or age-specific differences in cerebral STS activity; 0.0000128 µmol/min/mg (pH 7.5, 37°C, subcortical white matter); 0.0000265 µmol/min/mg (pH 7.5, 37°C, cerebral neocortex)
Localisation: membrane (STS activity is enriched in the membrane fraction of the temporal lobe); subcellular distribution of STS in the temporal lobe
Source tissue: brain (fetal and adult, age- and sex-dependent STS expression pattern, mature temporal lobe: about 10times lower expression than in the placenta, STS activity and expression is twice as high in cerebral neocortex than in subcortical white matter, STS is detectable in adult neurons as well as in fetal and adult Cajal-Retzius cells); STS expression pattern; neuron (adult); placenta (about 10times higher expression than in the temporal lobe)
pH optimum: 7-7.5 (STS from temporal lobe)
Temperature optimum: 37 °C (assay at)
Names used: STS

Park, I.H.; Han, B.K.; Baek, J.H.; Ryu, Y.W.; Park, Y.H.; Jo, D.H. Subunits of neurosteroid sulfatase from bovine brain (2000), J. Steroid Biochem. Mol. Biol., 73, 135-139.
Organisms: Bos taurus
Protein: 2-2.5 years old females
Natural substrates and products: NSS likely plays a key role in the regulation of the GABA-A receptor
Substrates and products: dehydroepiandrosterone sulfate + H2O -> dehydroepiandrosterone + sulfate; pregnenolone sulfate + H2O -> pregnenolone + sulfate
Activators (+): Triton X-100 (activates)
Specific activity: 0.000002961 µmol/min/mg
Localisation: microsome
Source tissue: brain
Subunits: heterotetramer (alpha2,beta2, 2 * 57000 + 2 * 38000, two 57 kDa catalytic and two 38 kDa regulatory subunits, SDS-PAGE)
Molecular weight: 38000 Da (alpha2,beta2, 2 * 57000 + 2 * 38000, two 57 kDa catalytic and two 38 kDa regulatory subunits, SDS-PAGE); 57000 Da (alpha2,beta2, 2 * 57000 + 2 * 38000, two 57 kDa catalytic and two 38 kDa regulatory subunits, SDS-PAGE); 180000 Da (gel filtration, in the presence of Triton X-100)
pH optimum: 7.4 (assay at)
Temperature optimum: 37 °C (assay at)
Purification: 99.3fold
Names used: neurosteroid sulfatase; NSS

Clemens, J.W.; Kabler, H.L.; Sarap, J.L.; Beyer, A.R.; Li, P.K.; Selcer, K.W. Steroid sulfatase activity in the rat ovary, cultured granulosa cells, and a granulosa cell line (2000), J. Steroid Biochem. Mol. Biol., 75, 245-252.
Organisms: Rattus norvegicus
Protein: immature female Sprague-Dawley rats
Natural substrates and products: ovarian estrogen synthesis, the relative contribution of STS activity to ovarian steroidogenesis is unclear but may have important physiological and pathophysiological implications
Substrates and products: dehydroepiandrosterone sulfate + H2O -> dehydroepiandrosterone + sulfate; estrone sulfate + H2O -> estrone + sulfate
Inhibitors (-): estrone-3-O-sulfamate (highly potent, specific STS inhibitor, complete inhibition at 0.001 mM)
KM: 0.072 mM for Estrone sulfate (pH 7.5, 37°C, POGS-5 microsomes)
Localisation: microsome (from POGS-5 cell line)
Source tissue: granulosa cell (primary cultures of granulosa cells matured in vitro with follicle-stimulating hormone and testosterone); no STS activity in the immortalized rat granulosa cell line POGRS-1; ovary (crude homogenate, from immature female Sprague-Dawley rats treated with gonadotropin in vivo); POGS-5 cell (immortalized rat granulosa cell line)
pH optimum: 7.5 (assay at)
Temperature optimum: 37 °C (assay at)
Names used: STS

Malini, B.; Purohit, A.; Ganeshapillai, D.; Woo, L.W.L.; Potter, B.V.L.; Reed, M.J. Inhibition of steroid sulphatase activity by tricyclic coumarin sulphamates (2000), J. Steroid Biochem. Mol. Biol., 75, 253-258.
Organisms: Rattus norvegicus
Protein: female Wistar rats
Substrates and products: estrone sulfate + H2O -> estrone + sulfate
Inhibitors (-): 4-methylcoumarin-7-O-sulfamate; 4-oxo-2,3-dihydro-1H-cyclopenta-[c][1]benzopyran-7-O-sulfamate (665 COUMATE, placental IC50: 200 nM); 6-oxo-7,8,9,10,11,12,13,14,15,16-decahydro-cyclododeca-[c][1]benzopyran-3-O-sulfamate (6612 COUMATE, placental IC50: 60 nM); 6-oxo-7,8,9,10,11,12,13,14-octahydro-cyclodeca-[c][1]benzopyran-3-O-sulfamate (6610 COUMATE, placental IC50: 1 nM); 6-oxo-7,8,9,10,11,12-hexahydro-cycloocta-[c][1]benzopyran-3-O-sulfamate (668 COUMATE, placental IC50: 30 nM); 6-oxo-7,8,9,10-tetrahydro-dibenzo[b,d]pyran-3-O-sulfamate (666 COUMATE, placental IC50: 70 nM); 6-oxo-8,9,10,11,12,13,14,15,16,17,18,19-dodecahydro-7H-cyclopentadeca-[c][1]benzopyran-3-O-sulfamate (6615 COUMATE, placental IC50: 370 nM, most potent tricyclic coumarin sulfamate inhibitor tested in vivo); 6-oxo-8,9,10,11,12,13,14,15,16,17-decahydro-7H-cyclotrideca-[c][1]benzopyran-3-O-sulfamate (6613 COUMATE, placental IC50: 75 nM); 6-oxo-8,9,10,11,12,13,14,15-octahydro-7H-cycloundeca-[c][1]benzopyran-3-O-sulfamate (6611 COUMATE, placental IC50: 13 nM); 6-oxo-8,9,10,11,12,13-hexahydro-7H-cyclonona-[c][1]benzopyran-3-O-sulfamate (669 COUMATE, placental IC50: 2.4 nM); 6-oxo-8,9,10,11-tetrahydro-7H-cyclohepta-[c][1]benzopyran-3-O-sulfamate (667 COUMATE, placental IC50: 8 nM); tricyclic coumarin sulfamate (in vitro and in vivo inhibition studies with E1-STS from different tissues, structure-activity relationship of a number of tricyclic coumarin sulfamates, the size of the third ring has a marked effect on inhibitor potency)
IC50: 0.000001 mM for 6-oxo-7,8,9,10,11,12,13,14-octahydro-cyclodeca-[c][1]benzopyran-3-O-sulfamate (6610 COUMATE, placental IC50: 1 nM); 0.0000024 mM for 6-oxo-8,9,10,11,12,13-hexahydro-7H-cyclonona-[c][1]benzopyran-3-O-sulfamate (669 COUMATE, placental IC50: 2.4 nM); 0.000008 mM for 6-oxo-8,9,10,11-tetrahydro-7H-cyclohepta-[c][1]benzopyran-3-O-sulfamate (667 COUMATE, placental IC50: 8 nM); 0.000013 mM for 6-oxo-8,9,10,11,12,13,14,15-octahydro-7H-cycloundeca-[c][1]benzopyran-3-O-sulfamate (6611 COUMATE, placental IC50: 13 nM); 0.00003 mM for 6-oxo-7,8,9,10,11,12-hexahydro-cycloocta-[c][1]benzopyran-3-O-sulfamate (668 COUMATE, placental IC50: 30 nM); 0.00006 mM for 6-oxo-7,8,9,10,11,12,13,14,15,16-decahydro-cyclododeca-[c][1]benzopyran-3-O-sulfamate (6612 COUMATE, placental IC50: 60 nM); 0.00007 mM for 6-oxo-7,8,9,10-tetrahydro-dibenzo[b,d]pyran-3-O-sulfamate (666 COUMATE, placental IC50: 70 nM); 0.000075 mM for 6-oxo-8,9,10,11,12,13,14,15,16,17-decahydro-7H-cyclotrideca-[c][1]benzopyran-3-O-sulfamate (6613 COUMATE, placental IC50: 75 nM); 0.0002 mM for 4-oxo-2,3-dihydro-1H-cyclopenta-[c][1]benzopyran-7-O-sulfamate (665 COUMATE, placental IC50: 200 nM); 0.00037 mM for 6-oxo-8,9,10,11,12,13,14,15,16,17,18,19-dodecahydro-7H-cyclopentadeca-[c][1]benzopyran-3-O-sulfamate (6615 COUMATE, placental IC50: 370 nM, most potent tricyclic coumarin sulfamate inhibitor tested in vivo)
Localisation: microsome (placental)
Source tissue: brain; liver; placenta; white blood cell
Application: pharmacology (inhibition of STS is an important target for the development of new drugs for oncology and immunology)
Names used: E1-STS; oestrone sulfatase; STS

Newman, S.P.; Purohit, A.; Ghilchik, M.W.; Potter, B.V.L.; Reed, M.J. Regulation of steroid sulphatase expression and activity in breast cancer (2000), J. Steroid Biochem. Mol. Biol., 75, 259-264.
Organisms: Homo sapiens
Protein: women
Natural substrates and products: the action of STS makes a major contribution to the in situ estrogen production in breast tumors
Substrates and products: estrone sulfate + H2O -> estrone + sulfate
Activators (+): interleukin 6 (plus tumor necrosis factor alpha, increases STS activity in mock transfected MCF-7 cells and further increases STS activity in transfected MCF-7 cells, activation occurs independently of STS promoter and enhancer elements, may activate via a post-translational modification of STS or by increasing substrate availability); Tumor necrosis factor alpha (plus interleucin 6, increases STS activity in mock transfected MCF-7 cells and further increases STS activity in transfected MCF-7 cells, activation occurs independently of STS promoter and enhancer elements, may activate via a post-translational modification of STS or by increasing substrate availability)
Inhibitors (-): 2-methoxyestrone-3-O-sulfamate (potent active site-directed inhibitor, no effect on STS mRNA expression in fibroblasts)
Source tissue: breast (fibroblasts from normal and malignant breast tissue, study of the regulation of STS mRNA expression); breast cancer cell (expression of STS mRNA and STS activity are increased in malignant breast tissues compared with that in non-malignant tissues); fibroblast (from normal and malignant breast tissue, study of the regulation of STS mRNA expression, expression in fibroblasts derived from breast tissue proximal to tumors, breast tumor tissue and reduction mammoplasty tissue, effect of menopausal status); MCF-7 cell (breast cancer cells, study of the regulation of STS mRNA expression)
Cloning: 2.4 kb STS cDNA, expression in MCF-7 and COS-1 cells
Names used: STS

Hernandez-Guzman, F.G.; Higashiyama, T.; Osawa, Y.; Ghosh, D. Purification, characterization and crystallization of human placental estrone/dehydroepiandrosterone sulfatase, a membrane-bound enzyme of the endoplasmic reticulum (2001), J. Steroid Biochem. Mol. Biol., 78, 441-450.
Organisms: Homo sapiens
Natural substrates and products: ES is a component of the three-enzyme system that has been implicated in intracrine biosynthesis of estradiol, hence, proliferation of hormone-dependent breast tumors
Substrates and products: dehydroepiandrosterone sulfate + H2O -> dehydroepiandrosterone + sulfate; estrone sulfate + H2O -> estrone + sulfate
KM: 0.00959 mM for dehydroepiandrosterone sulfate (pH 8, 37°C); 0.07275 mM for Estrone sulfate (pH 8, 37°C)
kcat: 6.48 s-1 for dehydroepiandrosterone sulfate (pH 8, 37°C)
Specific activity: 1.556 µmol/min/mg (pH 8, 37°C, hydrolysis of dehydroepiandrosterone sulfate)
Localisation: endoplasmic reticulum (membrane-bound); membrane (bound to the membrane of the endoplasmic reticulum)
Source tissue: placenta
Post-translational modification: glycoprotein (N-linked glycosylation at two of the possible four sites)
Subunits: x * 65000, SDS-PAGE; all oligomeric states between a monomer and a tetramer are possible, varying aggregation properties of enzyme under various buffer, pH, detergent and ionic strength conditions, gel filtration suggests ES to be predominantly a homotetramer, native PAGE analysis of solubilized single crystals of ES shows all possible oligomeric states between a monomer and a tetramer, but predominantly the monomeric and dimeric states
Molecular weight: native PAGE analysis of solubilized single crystals of ES shows all possible oligomeric states between a monomer and a tetramer, but predominantly the monomeric and dimeric states; 65000 Da (x * 65000, SDS-PAGE); 250000 Da (gel filtration)
pH optimum: 8 (assay at)
Temperature optimum: 37 °C (assay at)
Storage: room temperature, crystalline state of enzyme, more than 30 days, less than 33% loss of specific activity; room temperature, n-octyl-beta-D-glucopyranoside, several weeks, nearly stable
Crystal structure: full-length, active enzyme form, X-ray analysis
Application: medicine (X-linked ichthyosis is ascribed to the non-functional ES resulting from point and/or deletion mutations in the ES gene); pharmacology (enzyme inhibitors can be used as anti-tumor agents)
Names used: DHEAS; ES; estrone sulfatase

Norkowska, M.; Gniot-Szulzycka, J. Sterolsulphate sulphohydrolase from human placenta microsomes--30 kDa molecular weight form of cholesterol sulphate sulphohydrolase (2002), J. Steroid Biochem. Mol. Biol., 81, 263-271.
Organisms: Homo sapiens
Natural substrates and products: cholesterol sulfate + H2O -> cholesterol + sulfate (cholesterol sulfate metabolism, steroid sulfohydrolase pathway)
Substrates and products: cholesterol sulfate + H2O -> cholesterol + sulfate (highly specific for cholesterol sulfate); dehydroepiandrosterone sulfate + H2O -> dehydroepiandrosterone + sulfate (1.5% of the activity with cholesterol sulfate); estrone sulfate + H2O -> estrone + sulfate (0.6% of the activity with cholesterol sulfate); pregnenolone sulfate + H2O -> pregnenolone + sulfate (8.7% of the activity with cholesterol sulfate)
Activators (+): ascorbic acid (activates); Digitonin (activates); estrone (slightly activates); glutathione (slightly activates); not activated by 2-mercaptoethanol, cysteine or dithiothreitol; p-chloromercuribenzoate (activates)
Inhibitors (-): AgNO3 (5 mM, 65% inhibition); cholesterol (1 mM, 57% inhibition); cysteine (10 mM, 15% inhibition); KH2PO4 (5 mM, 25% inhibition); not inhibited by estrone, dehydroepiandrosterone, alkaline phosphatase treatment and phosphohydrolase inhibitors; Na2SO3 (5 mM, 43% inhibition); Na2SO4 (5 mM, 18% inhibition); pregnenolone (1 mM, 10% inhibition)
KM: 0.0067 mM for Cholesterol sulfate (pH 6.4, 37°C)
Specific activity: 0.385 µmol/min/mg (pH 6.4, 37°C)
Localisation: microsome (placental, at least two distinct forms of CHS-ase)
Source tissue: placenta (microsomes, at least two distinct forms of CHS-ase)
Subunits: x * 30000, SDS-PAGE
Molecular weight: 30000 Da (x * 30000, SDS-PAGE)
pH optimum: 6.4
Temperature optimum: 30 °C
pI: 7.1 (isoelectric focussing, pH-gradient 2-10)
Thermal stability: 60 °C (5 min, 40% loss of activity)
Purification: solubilized with 0.5% Triton X-100, two fractions with cholesterol sulfate sulfohydrolase activity are separated by DEAE-cellulose chromatography, purification of the 30 kDa enzyme
Names used: cholesterol sulfate sulfohydrolase; CHS-ase; sterolsulfate sulfohydrolase

Tobacman, J.K.; Hinkhouse, M.; Khalkhali-Ellis, Z. Steroid sulfatase activity and expression in mammary myoepithelial cells (2002), J. Steroid Biochem. Mol. Biol., 81, 65-68.
Organisms: Homo sapiens
Natural substrates and products: dehydroepiandrosterone sulfate + H2O -> dehydroepiandrosterone + sulfate (hydrolyzes dehydroepiandrosterone sulfate to its active, unsulfated form); estrone 3-sulfate + H2O -> estrone + sulfate (hydrolyzes estrone 3-sulfate to its active, unsulfated form); in vivo the activity of STS in the mammary myoepithelial cells may influence the availability of active, unsulfated hormones to the adjacent epithelial cells within mammary tissue and may have a role in the regulation of mammary growth and development
Substrates and products: dehydroepiandrosterone sulfate + H2O -> dehydroepiandrosterone + sulfate; estrone 3-sulfate + H2O -> estrone + sulfate
Activators (+): 17beta estradiol (exposure to 17beta estradiol causes 9% increase of estrone 3-sulfate sulfatase activity in mammary myoepithelial cells after 6 days, but 70% reduction in MCF-7 cells)
Inhibitors (-): 17beta estradiol (exposure to 17beta estradiol causes 70% reduction of estrone 3-sulfate sulfatase activity in MCF-7 cells after 6 days, but 9% increase in mammary myoepithelial cells)
KM: 0.0036 mM for dehydroepiandrosterone sulfate (37°C, MCF-7 cells); 0.0063 mM for Estrone 3-sulfate (37°C, MCF-7 cells); 0.013 mM for dehydroepiandrosterone sulfate (37°C, mammary myoepithelial cells); 0.035 mM for Estrone 3-sulfate (37°C, mammary myoepithelial cells)
Source tissue: mammary myoepithelial cell (from normal mammary tissue, slightly lower STS mRNA expression but 120times higher STS activity than in MCF-7 cells); MCF-7 cell (derived from a metastatic malignant mammary epithelial cell line, slightly higher STS mRNA expression but 120times lower STS activity than in mammary myoepithelial cells)
Temperature optimum: 37 °C (assay at)
Names used: STS

Shields-Botella, J.; Bonnet, P.; Duc, I.; Duranti, E.; Meschi, S.; Cardinali, S.; Prouheze, P.; Chaigneau, A.M.; Duranti, V.; Gribaudo, S.; Riviere, A.; Mengual, L.; Carniato, D.; Cecchet, L.; Lafay, J.; Rondot, B.; Sandri, J.; Pascal, J.C.; Delansorne, R. In vitro and in vivo models for the evaluation of new inhibitors of human steroid sulfatase, devoid of residual estrogenic activity (2003), J. Steroid Biochem. Mol. Biol., 84, 327-335.
Organisms: Homo sapiens, Rattus norvegicus
Protein: adult Wistar female ovariectomized rats [Rattus norvegicus]
Substrates and products: estrone sulfate + H2O -> estrone + sulfate [Homo sapiens, Rattus norvegicus]
Inhibitors (-): 6-oxo-8,9,10,11-tetrahydro-7H-cyclohepta-[c][1]benzopyran-3-O-sulfamate (6,6,7-COUMATE, IC50: 5.1 nM in JEG-3 cells, 0.43 nM in MCF-7 cells) [Homo sapiens]; 6-oxo-8,9,10,11-tetrahydro-7H-cyclohepta-[c][1]benzopyran-3-O-sulfamate (6,6,7-COUMATE, potent inhibitor, in vivo inhibition study, more inhibitory than TX-1299) [Rattus norvegicus]; estrone-3-sulfamate (best inhibitor, IC50: 3.2 nM in JEG-3 cells, 0.08 nM in MCF-7 cells) [Homo sapiens]; not inhibited by danazol or letrozole [Homo sapiens]; TX-1299 (non-steroid Theramex compound, strong inhibitor, IC50: 5.3 nM in JEG-3 cells, 0.76 nM in MCF-7 cells) [Homo sapiens]; TX-1299 (non-steroid Theramex compound, potent inhibitor, in vivo inhibition study, 80% as inhibitory as 6,6,7-COUMATE) [Rattus norvegicus]; TX-1492 (non-steroid Theramex compound, strong inhibitor, IC50: 22.5 nM in JEG-3 cells, 0.07 nM in MCF-7 cells) [Homo sapiens]; TX-1506 (non-steroid Theramex compound, strong inhibitor, IC50: 11.9 nM in JEG-3 cells, 0.06 nM in MCF-7 cells) [Homo sapiens]
IC50: 0.00000006 mM for TX-1506 (non-steroid Theramex compound, strong inhibitor, 0.06 nM in MCF-7 cells) [Homo sapiens]; 0.00000008 mM for estrone-3-sulfamate (IC50 0.08 nM in MCF-7 cells) [Homo sapiens]; 0.00000043 mM for 6-oxo-8,9,10,11-tetrahydro-7H-cyclohepta-[c][1]benzopyran-3-O-sulfamate (IC50 0.43 nM in MCF-7 cells) [Homo sapiens]; 0.00000076 mM for TX-1299 (non-steroid Theramex compound, strong inhibitor, 0.76 nM in MCF-7 cells) [Homo sapiens]; 0.0000032 mM for estrone-3-sulfamate (best inhibitor, IC50: 3.2 nM in JEG-3 cells) [Homo sapiens]; 0.0000051 mM for 6-oxo-8,9,10,11-tetrahydro-7H-cyclohepta-[c][1]benzopyran-3-O-sulfamate (6,6,7-COUMATE, IC50: 5.1 nM in JEG-3 cells) [Homo sapiens]; 0.0000053 mM for TX-1299 (non-steroid Theramex compound, strong inhibitor, IC50: 5.3 nM in JEG-3 cells) [Homo sapiens]; 0.0000119 mM for TX-1506 (non-steroid Theramex compound, strong inhibitor, IC50: 11.9 nM in JEG-3 cells) [Homo sapiens]; 0.0000225 mM for TX-1492 (non-steroid Theramex compound, strong inhibitor, IC50: 22.5 nM in JEG-3 cells) [Homo sapiens]
Source tissue: JEG-3 cell (choriocarcinoma cell, more than 80times higher enzyme activity than in MCF-7 cells) [Homo sapiens]; MCF-7 cell (breast adenocarcinoma cell, more than 80times lower enzyme activity than in JEG-3 cells) [Homo sapiens]
Application: medicine (estrone sulfatase inhibitors can be used as drugs for the treatment of estrogen-dependent breast cancer) [Homo sapiens]
Names used: estrone sulfatase [Homo sapiens, Rattus norvegicus]

Fischer, D.S.; Chander, S.K.; Woo, L.W.L.; Fenton, J.C.; Purohit, A.; Reed, M.J.; Potter, B.V.L. Novel D-ring modified steroid derivatives as potent, non-estrogenic, steroid sulfatase inhibitors with in vivo activity (2003), J. Steroid Biochem. Mol. Biol., 84, 343-349.
Organisms: Rattus norvegicus
Protein: ovariectomised female Wistar rats
Substrates and products: estrone sulfate + H2O -> estrone + sulfate
Inhibitors (-): 3-sulfamoyloxy-N-(1''-pyridin-3''-ylmethyl)-16,17-seco-estra-1,3,5(10)-triene-16,17-imide (highly potent inhibitor, IC50: 1 nM, 18times more inhibitory than estrone-3-O-sulfamate, in vivo inhibition of STS); 3-sulfamoyloxy-N-propyl-16,17-seco-estra-1,3,5(10)-triene-16,17-imide (highly potent inhibitor, IC50: 1 nM, 18times more inhibitory than estrone-3-O-sulfamate, in vivo inhibition of STS); estrone-3-O-sulfamate
IC50: 0.000001 mM for 3-sulfamoyloxy-N-propyl-16,17-seco-estra-1,3,5(10)-triene-16,17-imide (highly potent inhibitor, IC50: 1 nM, 18times more inhibitory than estrone-3-O-sulfamate, in vivo inhibition of STS); 0.000001 mM for 3-sulfamoyloxy-N-(1''-pyridin-3''-ylmethyl)-16,17-seco-estra-1,3,5(10)-triene-16,17-imide (highly potent inhibitor, IC50: 1 nM, 18times more inhibitory than estrone-3-O-sulfamate, in vivo inhibition of STS)
Source tissue: liver
Temperature optimum: 37 °C (assay at)
Application: medicine (the STS inhibitors 3-sulfamoyloxy-N-propyl-16,17-seco-estra-1,3,5(10)-triene-16,17-imide and 3-sulfamoyloxy-N-(1-pyridin-3-ylmethyl)-16,17-seco-estra-1,3,5(10)-triene-16,17-imide are devoid of estrogenic activity and have therapeutic potential for the treatment of hormone-dependent breast cancer)
Names used: STS